Regulation of KIT signaling

Organism: Homo sapiens
Source: Reactome R-HSA-1433559

SCF induced proliferation is negatively regulated by various proteins including SHP1, PKC, CBL, SOCS1, SOCS6 and LNK.
References, PMID: 10582339, 16483568

Parent pathway: Signaling by SCF-KIT

Steps, following the curated links (steps without a link are placed after those that make their inputs):

Step 1. Interaction of APS and p-KIT
Reaction: SFKs:p-KIT complex [plasma membrane] + APS dimer [cytosol] => APS dimer:p-c-Kit:SFKs complex [plasma membrane]
APS adapter protein has been identified as a KIT binding partner using yeast two-hybrid screening. APS contains a PH domain and an SH2 domain. The SH2 domain interacts with c-Kit phosphotyrosine residues Y568 and Y936 (Wollberg et al. 2003).
Where:
  SFKs:p-KIT complex = complex of Src family tyrosine kinases (SFKs), p-KIT complex
  Src family tyrosine kinases (SFKs) = any of Fyn, LYN, YES1, SRC-1, LCK
  p-KIT complex = complex of 2 p-7Y-KIT, sSCF dimer
  p-7Y-KIT: with O4'-phospho-L-tyrosine at 568, O4'-phospho-L-tyrosine at 570, O4'-phospho-L-tyrosine at 703, O4'-phospho-L-tyrosine at 721, O4'-phospho-L-tyrosine at 730, O4'-phospho-L-tyrosine at 823, O4'-phospho-L-tyrosine at 936
  sSCF dimer = complex of 2 sSCF (KITLG)
  APS dimer = complex of 2 SH2B2
  APS dimer:p-c-Kit:SFKs complex = complex of SFKs:p-KIT complex, APS dimer
References, PMID: 12444928
Followed by: step 2

Step 2. Phosphorylation of APS
Reaction: APS dimer:p-c-Kit:SFKs complex [plasma membrane] + ATP [cytosol] => ADP [cytosol] + p-APS dimer:p-KIT complex [plasma membrane]
Catalyst: APS dimer:p-c-Kit:SFKs complex [plasma membrane], protein tyrosine kinase activity (active unit: Src family tyrosine kinases (SFKs)) (EC 2.7.10.2)
APS bound to KIT is phosphorylated by tyrosine kinases in response to SCF stimulation (Wollberg et al, 2003). The C-terminal tyrosine 629 may be the target site of phosphorylation in APS (Wakioka et al, 1999).
Where:
  p-APS dimer:p-KIT complex = complex of p-APS dimer, SFKs:p-KIT complex
  p-APS dimer = complex of 2 p-Y629-SH2B2
  p-Y629-SH2B2: with O4'-phospho-L-tyrosine at 629
References, PMID: 12444928, 10374881
Followed by: step 3

Step 3. Recruitment of CBL to KIT
Reaction: Grb2:SOS:p-c-Kit/p-APS:p-c-Kit complex [plasma membrane] + CBL [cytosol] => CBL:Grb2/p-APS:p-c-Kit complex [plasma membrane]
The phosphotyrosine residue in APS creates a putative binding site for CBL. CBL is an ubiquitin E3 ligase that attaches ubiquitin to KIT leading to KIT's ubiquitination followed by internalization and degradation. GRB2 in addition to its role in positive signaling via RAS/ERK pathway also mediates negative regulation of KIT by recruiting CBL (Sun et al, 2007). CBL has also been shown to bind directly to both Y568 and Y936 in KIT (Masson et al. 2006). CBL bound to KIT ubiquitinates KIT and targets it to lysosomal degradation (Masson et al. 2006)
Where:
  Grb2:SOS:p-c-Kit/p-APS:p-c-Kit complex = any of GRB2:SOS1:p-KIT complex, p-APS dimer:p-KIT complex
  GRB2:SOS1:p-KIT complex = complex of GRB2-1:SOS1, p-KIT complex
  GRB2-1:SOS1 = complex of GRB2-1, SOS1
  CBL:Grb2/p-APS:p-c-Kit complex = complex of Grb2:SOS:p-c-Kit/p-APS:p-c-Kit complex, CBL
References, PMID: 12444928, 17904548, 16780420, 11994499

Step 4. PKC alpha interacts with and phosphorylates KIT
Reaction: PRKCA [cytosol] + KIT [plasma membrane] + 2 ATP [cytosol] => 2 ADP [cytosol] + p-KIT (S741,746):PKC alpha [plasma membrane]
Catalyst: PRKCA [cytosol], calcium,diacylglycerol-dependent serine/threonine kinase activity (EC 2.7.11.13)
Protein kinase C (PKC) alpha phosphorylates and regulates the activity of several receptor tyrosine kinases including KIT. PKC alpha is involved in a negative feedback loop regulating SCF induced proliferation by phosphorylating and inhibiting the kinase activity of KIT (Blume-Jensen et al. 1994, 1995). PKC alpha phosphorylates KIT on S741 and S746 of the kinase insert (Blume-Jensen et al. 1995). This serine phosphorylation inhibits KIT kinase activity and reduces the capacity of multiple SH2 containing signaling components to associate with KIT (Linnekin 1999).
Where:
  p-KIT (S741,746):PKC alpha = complex of p-S741,S746-KIT, PRKCA
  p-S741,S746-KIT: with O-phospho-L-serine at 741, O-phospho-L-serine at 746
References, PMID: 7539802, 10582339, 7520444, 16483568

Step 5. LNK binds to p-KIT and inhibit downstream signaling
Reaction: SH2B3 [cytosol] + p-KIT complex [plasma membrane] => LNK:p-7Y-KIT:sSCF dimer:p-7Y-KIT [plasma membrane]
The adaptor protein LNK with its SH2 domain binds to the juxtamembrane domain (amino acids 544-577) of KIT on Y568 and inhibit the downstream signalling (Gueller et al. 2008).
Where:
  LNK:p-7Y-KIT:sSCF dimer:p-7Y-KIT = complex of SH2B3, p-KIT complex
References, PMID: 18588518

Step 6. Downregulation of c-Kit signaling by SOCS6
Reaction: SOCS6 [cytosol] + p-KIT complex [plasma membrane] => SOCS6:p-c-Kit:sSCF dimer:p-c-Kit [plasma membrane]
SOCS6 protein interacts with the phosphorylated Y568 in the juxtamembrane domain of c-Kit following SCF-stimulated tyrosine phosphorylation. Binding of SOCS6 to Y568 may mask this docking site for Src family kinases and this may inhibit the phosphorylation of p38 and ERK. This negatively regulates c-Kit receptor proliferation signal but not SCF-induced chemotaxis (Bayle et al. 2004, Zadjali et al 2011). Binding of SOCS6 mediates recruitment of elongin B and C to form a ubiquitin E3 ligase complex that leads to ubiquitination of KIT and its degradation (Zadjali et al 2011).
Where:
  SOCS6:p-c-Kit:sSCF dimer:p-c-Kit = complex of SOCS6, p-KIT complex
References, PMID: 14707129

Step 7. SOCS1 as a regulator of KIT signaling
Reaction: p-KIT complex [plasma membrane] + SOCS1 [cytosol] => SOCS1:p-KIT complex [plasma membrane]
SOCS1 has been identified as a KIT binding partner from the yeast two-hybrid system (Sepulveda et al, 1999). SOCS1 expression is induced upon KIT activation. It associates with KIT via its SH2 domain. SOCS1 does not inhibit KIT kinase activity directly, instead it binds to GRB2 and VAV1, and selectively inhibits SCF-induced proliferation, while not effecting survival signal (Sepulveda et al, 1999). It has been proposed that SOCS1 may interrupt signal transduction pathways downstream of JAK2 (Sepulveda et al, 1999).
Where:
  SOCS1:p-KIT complex = complex of p-KIT complex, SOCS1
References, PMID: 15526160, 10022833

Step 8. Interaction of SHP1 and KIT
Reaction: PTPN6 [cytosol] + p-KIT complex [plasma membrane] => PTPN6:p-c-Kit complex [plasma membrane]
The protein tyrosine phosphatase SHP-1 negatively regulates KIT signaling through binding to phosphorylated Y570. It is unclear whether SHP1 directly dephosphorylates KIT or elicits dephosphorylation of the receptor indirectly by dephosphorylating and inhibiting cytosolic PTKs that act on KIT. SHP-1 may also compete with and displace SFKs or other proteins that dock to phosphorylated Y570 (Kozlowski et al, 1998).
Where:
  PTPN6:p-c-Kit complex = complex of PTPN6, p-KIT complex
References, PMID: 7684496, 9528781, 16129412

Participating genes (16): CBL, FYN, GRB2, KIT, KITLG, LCK, LYN, PRKCA, PTPN6, SH2B2, SH2B3, SOCS1, SOCS6, SOS1, SRC, YES1